One subsystem of Escherichia coli str. B substr. BL21(DE3) (BioModels MODEL2408040002), a genome-scale metabolic model of Escherichia coli: 25 reactions and 46 genes.
The model assigns no subsystems; reactions are grouped by the KEGG pathway of their KEGG reaction, so a group may be only a fragment of its pathway.

1. Acetaldehyde dehydrogenase (acetylating), EC 1.2.1.10
   Acetaldehyde + CoA + NAD+ <=> Acetyl-CoA + H+ + NADH  (cytosol)
   Genes: mhpF [ECD_00305] or adhE [ECD_01215]

2. Phosphotransacetylase, EC 2.3.1.8
   Acetyl-CoA + Phosphate <=> Acetyl phosphate + CoA  (cytosol)
   Genes: pta [ECD_02222] or eutD [ECD_02349]

3. Acetate kinase, EC 2.7.2.1, 2.7.2.15
   Acetate + ATP <=> Acetyl phosphate + ADP  (cytosol)
   Genes: purT [ECD_01820] or ackA [ECD_02221] or tdcD [ECD_02982]

4. Acetyl-CoA carboxylase, EC 6.4.1.2
   Acetyl-CoA + ATP + Bicarbonate => ADP + H+ + Malonyl CoA + Phosphate  (cytosol)
   Genes: accC [ECD_03114] and accD [ECD_02241] and accB [ECD_03113] and accA [ECD_00183]

5. Malate synthase, EC 2.3.3.9
   Acetyl-CoA + Glyoxylate + H2O => CoA + H+ + L-Malate  (cytosol)
   Genes: aceB [ECD_03886] or glcB [ECD_02844]

6. Malic enzyme (NAD), EC 1.1.1.38, 1.1.1.39
   L-Malate + NAD+ => CO2 + NADH + Pyruvate  (cytosol)
   Genes: maeA [ECD_01437]

7. Phosphoenolpyruvate synthase, EC 2.7.9.2
   ATP + H2O + Pyruvate => AMP + 2 H+ + Phosphoenolpyruvate + Phosphate  (cytosol)
   Genes: ppsA [ECD_01671]

8. Pyruvate kinase, EC 2.7.1.40
   ADP + H+ + Phosphoenolpyruvate => ATP + Pyruvate  (cytosol)
   Genes: pykA [ECD_01825] or pykF [ECD_01645]

9. Pyruvate formate lyase, EC 2.3.1.54
   CoA + Pyruvate => Acetyl-CoA + Formate  (cytosol)
   Genes: (pflD [ECD_03836] and pflC [ECD_03837]) or (pflA [ECD_00906] and pflB [ECD_00907]) or (pflA [ECD_00906] and tdcE [ECD_02981]) or (pflB [ECD_00907] and pflA [ECD_00906] and grcA [ECD_02473])

10. 2-isopropylmalate synthase, EC 2.3.3.13
   3-Methyl-2-oxobutanoate + Acetyl-CoA + H2O => 3-Carboxy-3-hydroxy-4-methylpentanoate + CoA + H+  (cytosol)
   Genes: leuA [ECD_00076]

11. Acetyl-CoA C-acetyltransferase, EC 2.3.1.9
   2 Acetyl-CoA <=> Acetoacetyl-CoA + CoA  (cytosol)
   Genes: fadI [ECD_02266] or atoB [ECD_02151] or fadA [ECD_03736]

12. D-lactate dehydrogenase, EC 1.1.1.28
   D-Lactate + NAD+ <=> H+ + NADH + Pyruvate  (cytosol)
   Genes: ldhA [ECD_01352]

13. Phosphoenolpyruvate carboxylase, EC 4.1.1.31
   CO2 + H2O + Phosphoenolpyruvate => H+ + Oxaloacetate + Phosphate  (cytosol)
   Genes: ppc [ECD_03841]

14. Phosphoenolpyruvate carboxykinase, EC 4.1.1.49
   ATP + Oxaloacetate => ADP + CO2 + Phosphoenolpyruvate  (cytosol)
   Genes: pck [ECD_03255]

15. Malate dehydrogenase, EC 1.1.1.299, 1.1.1.37
   L-Malate + NAD+ <=> H+ + NADH + Oxaloacetate  (cytosol)
   Genes: mdh [ECD_03096]

16. Oxaloacetate decarboxylase, EC 1.1.1.38, 1.1.1.40, 4.1.1.-, 4.1.1.3
   H+ + Oxaloacetate => CO2 + Pyruvate  (cytosol)
   Genes: eda [ECD_01821]

17. Fumarase, EC 4.2.1.2
   Fumarate + H2O <=> L-Malate  (cytosol)
   Genes: fumB [ECD_03993] or fumA [ECD_01581] or fumC [ECD_01580]

18. Malic enzyme (NADP), EC 1.1.1.40
   L-Malate + NADP+ => CO2 + NADPH + Pyruvate  (cytosol)
   Genes: maeB [ECD_02354]

19. Aldehyde dehydrogenase (acetaldehyde, NADP), EC 1.2.1.-, 1.2.1.4, 1.2.1.5
   Acetaldehyde + H2O + NADP+ => Acetate + 2 H+ + NADPH  (cytosol)
   Genes: ybbO [ECD_00444] or yqhD [ECD_02884] or aldB [ECD_03443] or yghA [ECD_02878] or ahr [ECD_04135]

20. Glyoxalase III, EC 4.2.1.130
   H2O + Methylglyoxal => H+ + D-Lactate  (cytosol)
   Genes: hchA [ECD_01882]

21. L-Lactaldehyde:NADP+ 1-oxidoreductase, EC 1.1.1.283, 1.2.1.49
   H+ + Methylglyoxal + NADPH => L-Lactaldehyde + NADP+  (cytosol)

22. Lactaldehyde dehydrogenase, EC 1.2.1.22
   H2O + L-Lactaldehyde + NAD+ => 2 H+ + L-Lactate + NADH  (cytosol)
   Genes: aldA [ECD_01370]

23. D-Lactaldehyde:NAD+ 1-oxidoreductase, EC 1.1.1.78, 1.1.1.79
   H+ + Methylglyoxal + NADH => D-Lactaldehyde + NAD+  (cytosol)
   Genes: gldA [ECD_03831]

24. Lactoylglutathione lyase, EC 4.4.1.5
   Reduced glutathione + Methylglyoxal => (R)-S-Lactoylglutathione  (cytosol)
   Genes: gloA [ECD_01621]

25. Hydroxyacylglutathione hydrolase, EC 3.1.2.6
   H2O + (R)-S-Lactoylglutathione => Reduced glutathione + H+ + D-Lactate  (cytosol)
   Genes: gloB [ECD_00205]

Subsystem: Pyruvate metabolism